Organism: Homo sapiens

Regulation collected from pathway and interaction resources:
- AR (Androgen receptor) regulates transcription of [this gene product] [HTRIdb; PMID 20610535]

Intercellular roles and location: intracellular

Target: ZNF683
Identifier: Q8IZ20
Protein name: Tissue-resident T-cell transcription regulator protein ZNF683